Curated chemical-gene interactions, Comparative Toxicogenomics Database
Organism: Anas platyrhynchos

Effects on cell and tissue processes:
- Acetylcysteine inhibits the reaction [[[cadmium sulfate results in increased abundance of Cadmium] which results in increased lipid catabolic process] which results in increased abundance of the compound], in Kidney Tubules, Epithelial Cells, Cells, Cultured, Cytoplasm (PMID 31419506)
- [Arsenic Trioxide affects lipid catabolic process] which results in increased abundance of the compound, in Muscle, Skeletal (PMID 34896432)
- [[cadmium sulfate results in increased abundance of Cadmium] which results in increased lipid catabolic process] which results in increased abundance of the compound, in Kidney Tubules, Epithelial Cells, Cells, Cultured, Cytoplasm (PMID 31419506)
- Curcumin inhibits the reaction [[Arsenic Trioxide affects lipid catabolic process] which results in increased abundance of the compound], in Muscle, Skeletal (PMID 34896432)

Compound: Malondialdehyde (MeSH D008315)
